MFS transporter, SP family, xylose:H+ symportor
KEGG ortholog K08138
Symbol: xylE

Functional classification
KEGG Orthology (KO) > Brite Hierarchies > Protein families: signaling and cellular processes > Transporters
Transporters > Major facilitator superfamily (MFS) > Sugar transporters > Sugar porter (SP) family

Genes in model organisms
Escherichia coli K-12 MG1655: xylE

Cross-references
COG: COG0477
TC: 2.A.1.1.3

References
Davis EO and Henderson PJ. The cloning and DNA sequence of the gene xylE for xylose-proton symport in Escherichia coli K12. J Biol Chem 262:13928-32 (1987) PMID:2820984
Sun L et al. Crystal structure of a bacterial homologue of glucose transporters GLUT1-4. Nature 490:361-6 (2012) doi:10.1038/nature11524
